Organism: Shewanella oneidensis (strain ATCC 700550 / JCM 31522 / CIP 106686 / LMG 19005 / NCIMB 14063 / MR-1)

Regulator: Arginine repressor, gene argR (SO_0769), UniProt Q8EIR6
  Location: Cytoplasm
  Function: Regulates arginine biosynthesis genes.

Sub-pathway: N(2)-acetyl-L-ornithine from L-glutamate
Step 1 of 4: Amino-acid acetyltransferase, gene argA (SO_4245), UniProt P59292, EC 2.3.1.1
  L-glutamate + acetyl-CoA = N-acetyl-L-glutamate + CoA + H(+) [RHEA:24292]
  Location: Cytoplasm
Step 2 of 4: Acetylglutamate kinase, gene argB (SO_0276), UniProt P59301, EC 2.7.2.8
  N-acetyl-L-glutamate + ATP = N-acetyl-L-glutamyl 5-phosphate + ADP [RHEA:14629]
  Location: Cytoplasm
  Evidence for the pathway: by sequence model
Step 3 of 4: N-acetyl-gamma-glutamyl-phosphate reductase, gene argC (SO_0275), UniProt P59309, EC 1.2.1.38
  N-acetyl-L-glutamate 5-semialdehyde + phosphate + NADP(+) = N-acetyl-L-glutamyl 5-phosphate + NADPH + H(+) [RHEA:21588]
  Location: Cytoplasm
  Evidence for the pathway: by sequence model
Step 4 of 4: Acetylornithine aminotransferase, gene argD (SO_0617), UniProt P59320, EC 2.6.1.11
  N(2)-acetyl-L-ornithine + 2-oxoglutarate = N-acetyl-L-glutamate 5-semialdehyde + L-glutamate [RHEA:18049]
  Cofactors: pyridoxal 5'-phosphate
  Location: Cytoplasm
  Evidence for the pathway: by sequence model

Sub-pathway: carbamoyl phosphate from bicarbonate
Step 1 of 1: Carbamoyl phosphate synthase small chain, gene carA (SO_1141), UniProt Q8EHS6, EC 6.3.5.5
  hydrogencarbonate + L-glutamine + 2 ATP + H2O = carbamoyl phosphate + L-glutamate + 2 ADP + phosphate + 2 H(+) [RHEA:18633]
  L-glutamine + H2O = L-glutamate + NH4(+) [RHEA:15889]
  Function: Small subunit of the glutamine-dependent carbamoyl phosphate synthetase (CPSase). CPSase catalyzes the formation of carbamoyl phosphate from the ammonia moiety of glutamine, carbonate, and phosphate donated by ATP, constituting the first step of 2 biosynthetic pathways, one leading to arginine and/or urea and the other to pyrimidine nucleotides. The small subunit (glutamine amidotransferase) binds and cleaves glutamine to supply the large subunit with the substrate ammonia.
  Evidence for the pathway: by sequence model

Sub-pathway: L-arginine from L-ornithine and carbamoyl phosphate
Step 1 of 3: Ornithine carbamoyltransferase, gene argF (SO_0277), UniProt Q8EK29, EC 2.1.3.3
  carbamoyl phosphate + L-ornithine = L-citrulline + phosphate + H(+) [RHEA:19513]
  Location: Cytoplasm
  Evidence for the pathway: by sequence model
Step 2 of 3: Argininosuccinate synthase, gene argG (SO_0278), UniProt Q8EK28, EC 6.3.4.5
  L-citrulline + L-aspartate + ATP = 2-(N(omega)-L-arginino)succinate + AMP + diphosphate + H(+) [RHEA:10932]
  Location: Cytoplasm
  Evidence for the pathway: by sequence model
Step 3 of 3: Argininosuccinate lyase, gene argH (SO_0279), UniProt Q8EK27, EC 4.3.2.1
  2-(N(omega)-L-arginino)succinate = fumarate + L-arginine [RHEA:24020]
  Location: Cytoplasm
  Evidence for the pathway: by sequence model

Pathway: L-arginine biosynthesis (amino-acid biosynthesis) in Shewanella oneidensis (strain ATCC 700550 / JCM 31522 / CIP 106686 / LMG 19005 / NCIMB 14063 / MR-1).
